Organism: Homo sapiens
Source: CollecTRI2
Regulator class: candidate transcription cofactor
Content: signed links from curated resources and from text mining of abstracts (ExTRI2); counts in brackets are statements of an increase or a decrease

Activated targets (19):
- TOP2A (DNA topoisomerase II alpha): ExTRI2; PMID 18062778
- TNF (tumor necrosis factor): ExTRI2; PMID 32320265
- CCNB1 (cyclin B1): ExTRI2; PMID 19707596
- AR (androgen receptor): ExTRI2; PMID 12514133
- TP53 (tumor protein p53): ExTRI2 (2 up, 0 down); PMID 11551930, 11447225, 12548019, 32551582
- EGFR (epidermal growth factor receptor): ExTRI2; PMID 19211711
- BCL2 (BCL2 apoptosis regulator): ExTRI2; PMID 35783188
- CCNE1 (cyclin E1): ExTRI2; PMID 34107258
- BAX (BCL2 associated X, apoptosis regulator): ExTRI2; PMID 35783188
- NOS2 (nitric oxide synthase 2): ExTRI2; PMID 16351573
- ATF2 (activating transcription factor 2): ExTRI2 (2 up, 0 down); PMID 21098032, 24737860
- JUN (Jun proto-oncogene, AP-1 transcription factor subunit): ExTRI2 (2 up, 0 down); PMID 17804415, 27281822
- HSPA1A (heat shock protein family A (Hsp70) member 1A): ExTRI2; PMID 16873703
- CDK1 (cyclin dependent kinase 1): ExTRI2; PMID 19707596
- PTK2 (protein tyrosine kinase 2): ExTRI2; PMID 37858338
- STAR (steroidogenic acute regulatory protein): ExTRI2; PMID 10098503
- PDK1 (pyruvate dehydrogenase kinase 1): ExTRI2; PMID 11570885
- CASP8 (caspase 8): ExTRI2; PMID 27325299, 27462786
- CDKN1A (cyclin dependent kinase inhibitor 1A): ExTRI2; PMID 11551930

Repressed targets (10):
- SIAH2 (siah E3 ubiquitin protein ligase 2): ExTRI2 (0 up, 2 down); PMID 28515325, 28857653
- HK2 (hexokinase 2): ExTRI2; PMID 31655629
- ALB (albumin): ExTRI2 (1 up, 1 down); PMID 24806294, 17959170
- HIF1A (hypoxia inducible factor 1 subunit alpha): ExTRI2 (0 up, 3 down); PMID 18519666, 23210979, 20889502
- AKT1 (AKT serine/threonine kinase 1): ExTRI2; PMID 19995565, 9415393, 20940307
- HSPA8 (heat shock protein family A (Hsp70) member 8): ExTRI2 (1 up, 1 down); PMID 27344333
- PRNP (prion protein (Kanno blood group)): ExTRI2 (0 up, 2 down); PMID 25724737, 27344333
- TP73 (tumor protein p73): ExTRI2 (0 up, 5 down); PMID 19490146
- MSMB (microseminoprotein beta): ExTRI2 (0 up, 2 down); PMID 25724737
- CDC25A (cell division cycle 25A): ExTRI2 (0 up, 2 down); PMID 21376736

Targets with no sign in the literature, given a positive sign by the database's default rules (12):
- AGTR2 (angiotensin II receptor type 2): ExTRI2; PMID 16289034
- BCL2L1 (BCL2 like 1): ExTRI2; PMID 21840391
- C5AR1 (complement C5a receptor 1): ExTRI2; PMID 37568042
- CDC25C (cell division cycle 25C): ExTRI2; PMID 14968113
- HDAC7 (histone deacetylase 7): ExTRI2; PMID 20188095
- HDAC9 (histone deacetylase 9): ExTRI2; PMID 20188095
- ILK (integrin linked kinase): ExTRI2; PMID 18535176
- MEFV (MEFV innate immunity regulator, pyrin): ExTRI2; PMID 32721043
- PKN1 (protein kinase N1): ExTRI2; PMID 32500230
- RBBP8 (RB binding protein 8, endonuclease): ExTRI2; PMID 25267294
- RPS6KB1 (ribosomal protein S6 kinase B1): ExTRI2; PMID 29881349
- SGK1 (serum/glucocorticoid regulated kinase 1): ExTRI2; PMID 32139897

Regulator: PLK3 (polo like kinase 3)
